Variant: OPTN mutation
KEGG variant 10133v1, Homo sapiens
Type: 
Gene: OPTN  optineurin

## Variations
- mutations; OmimVar: 10133

## Networks
- Amyotrophic lateral sclerosis (nt06464)
- Pathways of neurodegeneration (nt06466)
- Autophagy (nt06532)
- Mitophagy (nt06536)

## Diseases
- Amyotrophic lateral sclerosis (ALS) (H00058)

## References
- Maruyama H et al. Mutations of optineurin in amyotrophic lateral sclerosis. Nature 465:223-6 (2010) doi:10.1038/nature08971
- Khalil B and Lievens JC. Mitochondrial quality control in amyotrophic lateral sclerosis: towards a common pathway? Neural Regen Res 12:1052-1061 (2017) doi:10.4103/1673-5374.211179
